RHEA:81779: 24-methylpentacosanoyl-CoA + 2 NADPH + 2 H(+) = 24-methylpentacosan-1-ol + 2 NADP(+) + CoA

Participants:
- 24-methylpentacosanoyl-CoA [24-methylpentacosanoyl-CoA(4−)]: CHEBI:232002; formula C47H82N7O17P3S, charge -4; SMILES CC(C)CCCCCCCCCCCCCCCCCCCCCCC(=O)SCCNC(=O)CCNC(=O)[C@H](O)C(C)(C)COP(=O)([O-])OP(=O)([O-])OC[C@H]1O[C@@H](n2cnc3c(N)ncnc32)[C@H](O)[C@@H]1OP(=O)([O-])[O-]
- 2 x NADPH [NADPH(4−)]: CHEBI:57783; formula C21H26N7O17P3, charge -4; SMILES NC(=O)C1=CN([C@@H]2O[C@H](COP(=O)([O-])OP(=O)([O-])OC[C@H]3O[C@@H](n4cnc5c(N)ncnc54)[C@H](OP(=O)([O-])[O-])[C@@H]3O)[C@@H](O)[C@H]2O)C=CC1
- 2 x H(+) [hydron]: CHEBI:15378; formula H, charge 1; SMILES [H+]
- 24-methylpentacosan-1-ol: CHEBI:84917; formula C26H54O, charge 0; SMILES CC(C)CCCCCCCCCCCCCCCCCCCCCCCO
- CoA [coenzyme A(4−)]: CHEBI:57287; formula C21H32N7O16P3S, charge -4; SMILES CC(C)(COP(=O)([O-])OP(=O)([O-])OC[C@H]1O[C@@H](n2cnc3c(N)ncnc32)[C@H](O)[C@@H]1OP(=O)([O-])[O-])[C@@H](O)C(=O)NCCC(=O)NCCS
- 2 x NADP(+) [NADP(3−)]: CHEBI:58349; formula C21H25N7O17P3, charge -3; SMILES NC(=O)c1ccc[n+]([C@@H]2O[C@H](COP(=O)([O-])OP(=O)([O-])OC[C@H]3O[C@@H](n4cnc5c(N)ncnc54)[C@H](OP(=O)([O-])[O-])[C@@H]3O)[C@@H](O)[C@H]2O)c1
Reaction SMILES (left to right): CC(C)CCCCCCCCCCCCCCCCCCCCCCC(=O)SCCNC(=O)CCNC(=O)[C@H](O)C(C)(C)COP(=O)([O-])OP(=O)([O-])OC[C@H]1O[C@@H](N2C=NC3=C2N=CN=C3N)[C@H](O)[C@@H]1OP(=O)([O-])[O-].NC(=O)C1=CN([C@@H]2O[C@H](COP(=O)([O-])OP(=O)([O-])OC[C@H]3O[C@@H](N4C=NC5=C4N=CN=C5N)[C@H](OP(=O)([O-])[O-])[C@@H]3O)[C@@H](O)[C@H]2O)C=CC1.NC(=O)C1=CN([C@@H]2O[C@H](COP(=O)([O-])OP(=O)([O-])OC[C@H]3O[C@@H](N4C=NC5=C4N=CN=C5N)[C@H](OP(=O)([O-])[O-])[C@@H]3O)[C@@H](O)[C@H]2O)C=CC1.[H+].[H+]>>CC(C)CCCCCCCCCCCCCCCCCCCCCCCO.NC(=O)C1=CC=C[N+]([C@@H]2O[C@H](COP(=O)([O-])OP(=O)([O-])OC[C@H]3O[C@@H](N4C=NC5=C4N=CN=C5N)[C@H](OP(=O)([O-])[O-])[C@@H]3O)[C@@H](O)[C@H]2O)=C1.NC(=O)C1=CC=C[N+]([C@@H]2O[C@H](COP(=O)([O-])OP(=O)([O-])OC[C@H]3O[C@@H](N4C=NC5=C4N=CN=C5N)[C@H](OP(=O)([O-])[O-])[C@@H]3O)[C@@H](O)[C@H]2O)=C1.CC(C)(COP(=O)([O-])OP(=O)([O-])OC[C@H]1O[C@@H](N2C=NC3=C2N=CN=C3N)[C@H](O)[C@@H]1OP(=O)([O-])[O-])[C@@H](O)C(=O)NCCC(=O)NCCS
Status: approved, chemically balanced.
Gene Ontology function: GO:0080019 alcohol-forming very long-chain fatty acyl-CoA reductase (NADP+) activity
Specific form of: a very long-chain fatty acyl-CoA + 2 NADPH + 2 H(+) = a very long-chain primary fatty alcohol + 2 NADP(+) + CoA (RHEA:81751)

Enzymes curated in Swiss-Prot (3 proteins, 3 organisms):
- Homo sapiens (Human): FAR2, Fatty acyl-CoA reductase 2 (Q96K12; physiological direction left-to-right; experimental; PMID:35238077)
- Bos taurus (Bovine): FAR2, Fatty acyl-CoA reductase 2 (Q0P5J1; physiological direction left-to-right; by similarity)
- Mus musculus (Mouse): Far2, Fatty acyl-CoA reductase 2 (Q7TNT2; physiological direction left-to-right; curator inference; PMID:35238077)

Literature: PMID:35238077
